Reaction: H(+) [side 1] + ADP [side 1] + Sm (D18:0/24:0), Sphingomyelin [side 2] + phosphate [side 1] = ATP [side 1] + Sm (D18:0/24:0), Sphingomyelin [side 1] + H2O [side 1]
Mass and charge balanced. Transport between compartments.
Compounds:
- H(+) (MNXM1; mnx:PROTON), H, charge 1, SMILES [H+]
- ADP (MNXM40333; chebi:456216), C10H12N5O10P2, charge -3, SMILES NC1=NC=NC2=C1N=CN2[C@@H]1O[C@H](COP(=O)([O-])OP(=O)([O-])[O-])[C@@H](O)[C@H]1O
- Sm (D18:0/24:0), Sphingomyelin (MNXM744900; biggM:sphmyln1824_hs), C47H98N2O6P, charge 1, SMILES CCCCCCCCCCCCCCCCCCCCCCCC(=O)NC(COP(=O)(O)OCC[N+](C)(C)C)C(O)CCCCCCCCCCCCCCC
- phosphate (MNXM9; chebi:43474), HO4P, charge -2, SMILES [H]OP(=O)([O-])[O-]
- ATP (MNXM3; chebi:30616), C10H12N5O13P3, charge -4, SMILES NC1=NC=NC2=C1N=CN2[C@@H]1O[C@H](COP(=O)([O-])OP(=O)([O-])OP(=O)([O-])[O-])[C@@H](O)[C@H]1O
- H2O (WATER; mnx:WATER), H2O, charge 0, SMILES [H]O[H]

The same reaction in each source database:
- BiGG: ADP C10H12N5O10P2 [cytosol] + H+ [cytosol] + Phosphate [cytosol] + Sm (D18:0/24:0), Sphingomyelin [extracellular] = ATP C10H12N5O13P3 [cytosol] + H2O H2O [cytosol] + Sm (D18:0/24:0), Sphingomyelin [cytosol]
- VMH: Water [cytosol] + ATP [cytosol] + Sm (D18:0/24:0), Sphingomyelin [cytosol] => h [cytosol] + ADP [cytosol] + hydrogenphosphate [cytosol] + Sm (D18:0/24:0), Sphingomyelin [extracellular]

Names: Transport of Sphingomyelin (D18:0/24:0), Active Transport

Source identifiers: BiGG SPHMYLN1824_hs_ATPt, VMH SPHMYLN1824_hs_ATPt
MetaNetX MNXR162751
